melleolides biosynthetic gene cluster (FunBGCs FBGC00160)

Organism: Armillaria gallica FU02472
Core enzymes: TC (Class1)

Genes, in cluster order
- CYP-Arm1 (QJQ03970.1): cytochrome P450 monooxygenase CYP-Arm1
- CYP-Arm2 (QJQ03971.1): cytochrome P450 monooxygenase CYP-Arm2
- CYP-Arm3 (QJQ03972.1): cytochrome P450 monooxygenase CYP-Arm3
- Pro1 (QJQ03973.1): terpene synthase Pro1
- CYP-Arm4 (QJQ03974.1): cytochrome P450 monooxygenase CYP-Arm4

References: PMID 33191459, doi:10.1007/s00253-020-11006-y